lithocholate 6beta-hydroxylase
EC 1.14.14.138
Class: Oxidoreductases > Acting on paired donors, with incorporation or reduction of molecular oxygen > With reduced flavin or flavoprotein as one donor, and incorporation of one atom of oxygen into the other donor
Systematic name: lithocholate,[reduced NADPH---hemoprotein reductase]:oxygen oxidoreductase (6beta-hydroxylating)
Also called: lithocholate 6beta-monooxygenase; CYP3A10; 6beta-hydroxylase; cytochrome P450 3A10; lithocholic acid 6beta-hydroxylase

Reaction
- lithocholate + [reduced NADPH---hemoprotein reductase] + O2 = 6beta-hydroxylithocholate + [oxidized NADPH---hemoprotein reductase] + H2O

Reactions in KEGG
- Lithocholic acid + [Reduced NADPH---hemoprotein reductase] + Oxygen <=> Murideoxycholate + [Oxidized NADPH---hemoprotein reductase] + H2O (R07203)

Substrates
- lithocholate; [reduced NADPH---hemoprotein reductase]; O2

Products
- 6beta-hydroxylithocholate; [oxidized NADPH---hemoprotein reductase]; H2O

Comment
- A cytochrome P-450 (heme-thiolate) protein from Mesocricetus auratus (golden hamster). Expression of the gene for this enzyme is 50-fold higher in male compared to female hamsters [1].

History
- EC 1.14.14.138 created 2005 as EC 1.14.13.94, transferred 2018 to EC 1.14.14.138

References
- Teixeira J and Gil G. Cloning, expression, and regulation of lithocholic acid 6 beta-hydroxylase. J Biol Chem 266:21030-6 (1991) PMID:1840595
- Chang TK et al. The lithocholic acid 6 beta-hydroxylase cytochrome P-450, CYP 3A10, is an active catalyst of steroid-hormone 6 beta-hydroxylation. Biochem J 291 ( Pt 2):429-33 (1993) PMID:8484723
- Subramanian A et al. STAT 5 and NF-Y are involved in expression and growth hormone-mediated sexually dimorphic regulation of cytochrome P450 3A10/lithocholic acid 6beta-hydroxylase. Nucleic Acids Res 26:2173-8 (1998) PMID:9547277
- Russell DW. The enzymes, regulation, and genetics of bile acid synthesis. Annu Rev Biochem 72:137-74 (2003) PMID:12543708
